# Crustecdysone
Organism: Homo sapiens

Receptors in cell-cell communication lists:
1. AR (Androgen receptor): listed by MetaLinksDB; metabolite binding; score 334
2. ESR1 (Estrogen receptor): listed by MetaLinksDB; metabolite binding; score 862; metabolite activation
3. ESR2 (Estrogen receptor beta): listed by MetaLinksDB; metabolite binding; score 334
4. ESRRA (Steroid hormone receptor ERR1): listed by MetaLinksDB; metabolite binding; score 451
5. ESRRB (Steroid hormone receptor ERR2): listed by MetaLinksDB; metabolite binding; score 334
6. ESRRG (Estrogen-related receptor gamma): listed by MetaLinksDB; metabolite binding; score 334
7. NR0B1 (Nuclear receptor subfamily 0 group B member 1): listed by MetaLinksDB; metabolite binding; score 390
8. NR0B2 (Nuclear receptor subfamily 0 group B member 2): listed by MetaLinksDB; metabolite binding; score 334
9. NR1H2 (Oxysterols receptor LXR-beta): listed by MetaLinksDB; metabolite binding; score 716
10. NR1H3 (Oxysterols receptor LXR-alpha): listed by MetaLinksDB; metabolite binding; score 716
11. NR1H4 (Bile acid receptor): listed by MetaLinksDB; metabolite binding; score 334
12. NR1I2 (Nuclear receptor subfamily 1 group I member 2): listed by MetaLinksDB; metabolite binding; score 446
13. NR1I3 (Nuclear receptor subfamily 1 group I member 3): listed by MetaLinksDB; metabolite binding; score 334
14. NR2C1 (Nuclear receptor subfamily 2 group C member 1): listed by MetaLinksDB; metabolite binding; score 419
15. NR2C2 (Nuclear receptor subfamily 2 group C member 2): listed by MetaLinksDB; metabolite binding; score 419
16. NR2E1 (Nuclear receptor subfamily 2 group E member 1): listed by MetaLinksDB; metabolite binding; score 478
17. NR2F1 (COUP transcription factor 1): listed by MetaLinksDB; metabolite binding; score 334
18. NR2F2 (COUP transcription factor 2): listed by MetaLinksDB; metabolite binding; score 334
19. NR2F6 (Nuclear receptor subfamily 2 group F member 6): listed by MetaLinksDB; metabolite binding; score 334
20. NR3C1 (Glucocorticoid receptor): listed by MetaLinksDB; metabolite binding; score 400
21. NR3C2 (Mineralocorticoid receptor): listed by MetaLinksDB; metabolite binding; score 334
22. NR6A1 (Nuclear receptor subfamily 6 group A member 1): listed by MetaLinksDB; metabolite binding; score 390
23. PGR (Progesterone receptor): listed by MetaLinksDB; metabolite binding; score 334
24. PPARD (Peroxisome proliferator-activated receptor delta): listed by MetaLinksDB; metabolite binding; score 334
25. PPARG (Peroxisome proliferator-activated receptor gamma): listed by MetaLinksDB; metabolite binding; score 334
26. RARA (Retinoic acid receptor alpha): listed by MetaLinksDB; metabolite binding; score 334
27. RARB (Retinoic acid receptor beta): listed by MetaLinksDB; metabolite binding; score 334
28. RARG (Retinoic acid receptor gamma): listed by MetaLinksDB; metabolite binding; score 334
29. RXRA (Retinoic acid receptor RXR-alpha): listed by MetaLinksDB; metabolite binding; score 334
30. RXRB (Retinoic acid receptor RXR-beta): listed by MetaLinksDB; metabolite binding; score 334
31. RXRG (Retinoic acid receptor RXR-gamma): listed by MetaLinksDB; metabolite binding; score 334
32. THRA (Thyroid hormone receptor alpha): listed by MetaLinksDB; metabolite binding; score 334
33. THRB (Thyroid hormone receptor beta): listed by MetaLinksDB; metabolite binding; score 334
34. VDR (Vitamin D3 receptor): listed by MetaLinksDB; metabolite binding; score 414